Abca1: innate immunity interactions
Curated in InnateDB. Organism: Mus musculus.

- Abca1 interacts with Nfatc2 (physical association; Abca1 dna). chromatin immunoprecipitation assays, macrophage, bone marrow, PMID 19752193
- Abca1 interacts with Rara (transcriptional regulation; Abca1 dna). chromatin immunoprecipitation assays, macrophage, bone marrow, PMID 19752193
- NR1H3 interacts with Abca1 (physical association; Abca1 dna). chromatin immunoprecipitation assay, macrophage, ascites, PMID 21757649